Caption: (A) Intracellular pathways mediated by D1- and D2-class DA receptors. Activation of D1-class receptors stimulates AC, increases the production of cAMP, and activates PKA. Activation of PKA phosphorylates I-1 and its homologue DARPP-32, potent inhibitors of PP-1 in their phosphorylated states. Activation of D2-class receptors inhibits AC and downregulates this cAMP-dependent pathway. D2-class receptors also couples to Ca2+ signaling through Gβγ subunits, which act on several types of ion channels and on intracellular Ca2+ stores, linking these receptors to downstream Ca2+-dependent effectors, e.g. calcineurin (PP-2B) and PKC. In addition, D2-class receptors can function through a novel protein kinase B (Akt)–GSK-3 signaling cascade. Downstream effectors of these multiple signaling pathways include, among others, voltage-dependent ion channels, ligand-gated glutamate receptors, and ion pumps. (B) Homologous desensitization process of GPCR. After ligand binding, GPCRs are rapidly phosphorylated by GRKs, followed by binding of the phosphorylated receptors to arrestins. The arrestin-GPCR interaction promotes recruitment of an endocytic complex, leading to receptor internalization via the dynamin-dependent, clathrin-coated vesicle-mediated endocytic pathway. Arrestins also serve as adaptors and scaffolds that interact with numerous signaling molecules and organiz some G protein-independent signaling pathways. Black arrows represent modulatory processes; red arrows indicate stimulating or positive actions; blue arrows indicate inhibitory actions. Abbrevations: AC, adenylyl cyclase; PKA, protein kinase A; PKC, protein kinase C; CaM, calmodulin; CaMK, Ca2+/CaM-dependent protein kinase; I-1, inhibitor-I; DARPP-32, dopamine and cyclic adenosine 3′,5′-monophosphate-regulated phosphoprotein, 32 kDa; PP-1, protein phosphatase 1; PP-2B, protein phosphatase 2B (calcineurin); MAPK, mitogen-activated protein kinase; Akt, protein kinase B (PKB); GSK-3, glycogen synthase kinase 3; GRK, GPCR kinase; βArr, beta arrestin; AP-2, adaptor protein 2; JNK, c-Jun N-terminal kinase; ERK, extracellular signal-regulated kinase; PI3K, Phosphoinositide 3-kinase.
Paper: Dopaminergic Signaling in Dendritic Spines. Wei-Dong Yao, et al. Biochem Pharmacol. ;75(11):2055-2069. PMC2443745, F1
Pathway figure: Dopaminergic Signaling in Dendritic Spines
